3,4-methylenedioxy-beta-nitrostyrene
Homo sapiens, Comparative Toxicogenomics Database, MeSH C514815

3,4-methylenedioxy-beta-nitrostyrene results in decreased activity of protein:
- NLRP3 (PMID 29378952)
